Pathway figure: Dissection of Regulatory Networks that Are Altered in Disease via Differential Co-expression
Paper: Dissection of Regulatory Networks that Are Altered in Disease via Differential Co-expression. David Amar, et al. PLoS Comput Biol. 2013 Mar;9(3):e1002955. PMC3591264, F7
Candidate Homo sapiens genes, from OCR of the figure and alias matching: NOP56, RPS10, RPS29, RPL39, RPS4X, RPS2, RPL29, RPL37, RPL31, RPSA, RPL13, RPL12, RPL38, RPS5, RPL35, RPS27A, RPS24, RPL27A, RPL36A, RPL24, RPL3

Caption: (A) A DC map of modules enriched with protein complexes. Node size is proportional to the size of the module. The enriched pathway names are noted on the module. 40S: 40S cytoplasmatic Ribosome complex, 60S: 60S cytoplasmatic Ribosome complex, Nop56: Nop56p-associated pre-rRNA complex. Blue and red edges mark increased and decreased correlation in AD, respectively. (B) Analysis of DC in the Ribosome and 60S-Nop56 meta-module circled in A. Left: the known interactions involving the genes of the two modules according to GENEMANIA. Right: co-expression networks of the same genes for AD patients and controls. An edge between two genes indicates correlation >0.5 in the tested class. The average correlation between modules was 0.4 and 0.75 in the controls and AD class, respectively. Node colors show DE between AD and control, measured as the base-10 logarithm of the p-value (t-test) of the tested gene. Circled subgroups: proteins belonging to 40S cytoplasmatic Ribosome and Nop56 complex. 40S complex genes are up-regulated in AD, whereas 60S genes show only mild DE.
